Plpp7 (MGI:MGI:2445183)
GO-CAM causal activity model. Organism: Mus musculus.

Annotated activities:
- Plpp7 acts causally upstream of or within negative regulation of myotube differentiation [genetic interaction: PMID 19704009]
- Plpp7 has not lipid phosphatase activity [direct assay: PMID 19704009]
Other statements:
- Plpp7 (located in nuclear envelope) [direct assay: PMID 19704009]